Herrgård2008_MetabolicNetwork_Yeast (BioModels MODEL0072364382): Taurine Metabolism
Organism: Saccharomyces cerevisiae
1 reaction.

1. Taurine dioxygenase
   2-Oxoglutarate + O2 + Taurine ⇌ Aminoacetaldehyde + CO2 + H+ + Sulfite + Succinate  (cytoplasm)
   Evidence: PMID 10482536